Reaction: Phenylethyl alcohol (MNXM1093929) + pyrroloquinoline quinone (MNXM601) = 2-phenylacetaldehyde (MNXM473) + pyrroloquinoline quinol (MNXM765)
Not balanced or not checked.

The same reaction in each source database:
- BiGG: Phenylacetaldehyde + Reduced pyrroloquinoline-quinone = Phenylethyl alcohol + Pyrroloquinoline-quinone

Names: PhenylethylalcoholPQQ oxidoreductase

Source identifiers: BiGG PEAOpp
MetaNetX MNXR160494
